Pyridoxal 5'-phosphate biosynthesis in Methanothermobacter thermautotrophicus (strain ATCC 29096 / DSM 1053 / JCM 10044 / NBRC 100330 / Delta H) (Methanobacterium thermoautotrophicum)

Class: Cofactor biosynthesis

Member: Pyridoxal 5'-phosphate synthase subunit PdxS, gene pdxS (MTH_666), UniProt O26762, EC 4.3.3.6
  aldehydo-D-ribose 5-phosphate + D-glyceraldehyde 3-phosphate + L-glutamine = pyridoxal 5'-phosphate + L-glutamate + phosphate + 3 H2O + H(+) [RHEA:31507]
  Evidence for the pathway: by sequence model
Member: Pyridoxal 5'-phosphate synthase subunit PdxT, gene pdxT (MTH_190), UniProt O26292, EC 4.3.3.6, 3.5.1.2
  aldehydo-D-ribose 5-phosphate + D-glyceraldehyde 3-phosphate + L-glutamine = pyridoxal 5'-phosphate + L-glutamate + phosphate + 3 H2O + H(+) [RHEA:31507]
  L-glutamine + H2O = L-glutamate + NH4(+) [RHEA:15889]
  Evidence for the pathway: by sequence model
